OptFlux repository model iJK849: glycolysis, TCA, pyruvate metab.
Organism: an organism that the file does not name
1 reaction.

1. dihydrolipoamide acetyl transferase (DILIPOAT_M)
   CoA + aclipoE <=> acca + dilipoE  (mitochondrion)